Organism: Homo sapiens
Source: PhosphoSitePlus kinase-substrate dataset
Notation: residue and position, then seven residues on each side, with modifiable residues in lower case

Substrates (2):
- ARPP19 (cAMP regulated phosphoprotein 19): S62 kGQkyFDsGDyNMAk in Endosulfine (in vitro)
- ENSA (endosulfine alpha): S67 kGQkyFDsGDyNMAk in Endosulfine (in vitro)

Kinase: MASTL (microtubule associated serine/threonine kinase like)
